Trim56 (MGI:MGI:2685298)
Organism: Mus musculus
Type: Gene Ontology causal activity model

Annotated activities:
- Trim56 has ubiquitin protein ligase activity; input Sting1 [direct assay: PMID 21074459]